Daphnetin (cpd01985) in ModelSEED biochemistry

formula C9H6O4, charge 0, mass 178.0; SMILES O=c1ccc2ccc(O)c(O)c2o1; InChIKey ATEFPOUAMCWAQS-UHFFFAOYSA-N

Synonyms: 7,8-Dihydroxycoumarin; 7,8-dihydroxy-2H-chromen-2-one; 7,8-dihydroxycoumarin

KEGG C03093; MetaCyc 78-DIHYDROXYCOUMARIN, CPD-14427; ChEBI 17313

Consumed in:
- UDP-glucose + Daphnetin => UDP + H+ + Daphnin (rxn02531, EC 2.4.1.104)
- Daphnetin + UDP-GLUCOSE => UDP + H+ + Daphnin (rxn17494, EC 2.4.1.104)
- S-Adenosyl-L-methionine + Daphnetin <=> S-Adenosyl-homocysteine + H+ + 2H-1-Benzopyran-2-one (rxn41815)
- D-Glucose + Daphnetin => H2O + 7-hydroxy-8-[(2S,3R,4S,5S,6R)-3,4,5-trihydroxy-6-(hydroxymethyl)oxan-2-yl]oxychromen-2-one (rxn42931)
- UDP-glucose + Daphnetin => UDP + H+ + 4-O- beta -D-glucosyl-daphnetin (rxn43797, EC 2.4.1.126)
- D-Glucose + Daphnetin => H2O + Daphnin (rxn46235)
- UDP-glucose + Daphnetin => UDP + H+ + 3-O-beta-D-glucosyl-daphnetin (rxn48413)